# 2-(alpha-D-Galactosyl)-sn-glycerol 3-phosphate
KEGG compound C04641

[Properties]
* Formula: C9H19O11P
* Exact mass: 334.0665
* Mol weight: 334.21

[Reactions]
* UDP-alpha-D-galactose + sn-Glycerol 3-phosphate <=> UDP + 2-(alpha-D-Galactosyl)-sn-glycerol 3-phosphate (R00853, EC 2.4.1.137)

[Cross-references]
* PubChem: 7230
* ChEBI: 17506
* J-GLOBAL: J2.752.470B
